Organism: Homo sapiens

Receptors in cell-cell communication lists:
1. ITGA2 (Integrin alpha-2): listed by CellTalkDB, Cellinker (via LIANA), ConnectomeDB2025, LIANA consensus, LRdb, NicheNet v2, OmniPath ligrecextra, Ramilowski 2015, connectomeDB2020, iTALK; secreted ligand; literature supported; PMID 11359774, 11359786
2. CD44 (CD44 antigen): listed by Baccin 2019 (via LIANA), CellTalkDB, LIANA consensus, LRdb, NicheNet v2, OmniPath ligrecextra, Ramilowski 2015, iTALK; literature supported; PMID 11381077
3. F2R (Proteinase-activated receptor 1): listed by NicheNet v2, Pavlicev 2017
4. HBEGF (Proheparin-binding EGF-like growth factor): listed by Cellinker (via LIANA)
5. LRP1 (Prolow-density lipoprotein receptor-related protein 1): listed by ConnectomeDB2025; PMID 32694578, 32702237

Ligand: MMP1
Protein name: Interstitial collagenase